Naftifine hydrochloride (USP)
KEGG drug D00883
Also called: Naftin (TN)

[Properties]
- Formula: C21H21N. HCl
- Exact mass: 323.1441
- Mol weight: 323.86

[Efficacy]
- Antifungal, Ergosterol biosynthesis inhibitor

[Targets]
- squalene epoxidase

[Pathways of the targets]
- Steroid biosynthesis (ko00100)

[Classification]
- Anatomical Therapeutic Chemical (ATC) classification > D DERMATOLOGICALS > D01 ANTIFUNGALS FOR DERMATOLOGICAL USE > D01A ANTIFUNGALS FOR TOPICAL USE > D01AE Other antifungals for topical use > D01AE22 Naftifine
- USP drug classification > Dermatological Agents > Topical Anti-infectives > Antifungals, Dermatological > Naftifine
- Antimicrobials > Antifungals > Ergosterol biosynthesis inhibitor > Other ergosterol biosynthesis inhibitor

[Comment]
- Allylamine derivative
- Same as: C08072
- ATC code: D01AE22
- Chemical structure group: DG00377
- Product (DG00377): D00883<US>

[Cross-references]
- CAS: 65473-14-5
- PubChem: 7847947
- ChEBI: 7452
- LigandBox: D00883
- J-GLOBAL: J244.941B
